Slc25a5 (MGI:MGI:1353496)
GO-CAM causal activity model. Organism: Mus musculus.

Annotated activities:
- Slc25a5 acts causally upstream of or within cellular response to leukemia inhibitory factor [expression pattern: PMID 20439489]
Other statements:
- Slc25a5 (located in mitochondrial inner membrane) [high throughput direct assay: PMID 12865426]
- Slc25a5 (located in mitochondrion (part of brain)) [high throughput direct assay: PMID 14651853]
- Slc25a5 (located in mitochondrion (part of heart)) [high throughput direct assay: PMID 14651853]
- Slc25a5 (located in mitochondrion (part of liver)) [high throughput direct assay: PMID 14651853]
- Slc25a5 (located in mitochondrion (part of metanephros)) [high throughput direct assay: PMID 14651853]
- Slc25a5 (located in mitochondrion) [high throughput direct assay: PMID 18614015]